Transcription factor: Tardbp (TAR DNA binding protein)
Species: Mus musculus
Database: TRRUST v2
Content: regulatory links found by sentence-based text mining and checked by hand

Targets, direction not stated (2):
- Add2 (adducin 2): PMID 25602706
- Ran (RAN, member RAS oncogene family): PMID 25155018
